One subsystem of OptFlux repository model iTT548, a genome-scale metabolic model of an organism that the file does not name: 17 reactions and 15 genes.

- D-Glucose + Ubiquinone => D-Glucono-1,5-lactone + Ubiquinol in the cytoplasm. D-glucose:ubiquinone oxidoreductase (EC 1.1.5.2), encoded by TTC0202.
- Water + D-Glucono-1,5-lactone => Hydron + D-Gluconate in the cytoplasm. gluconolactonase (EC 3.1.1.17), no gene assigned.
- Adenosine 5'-triphosphate (ATP) + D-Gluconate => Adenosine 5'-diphosphate (ADP) + Hydron + 6-Phospho-D-gluconate in the cytoplasm. gluconokinase (EC 2.7.1.12), no gene assigned.
- 6-Phospho-D-gluconate => Water + 2-Dehydro-3-deoxy-6-phospho-D-gluconate in the cytoplasm. phosphogluconate dehydratase (EC 4.2.1.12), encoded by TTC0871.
- 2-Dehydro-3-deoxy-6-phospho-D-gluconate => D-Glyceraldehyde 3-phosphate + Pyruvate in the cytoplasm. 2-dehydro-3-deoxy-D-gluconate-6-phosphate D-glyceraldehyde-3-phosphate-lyase (EC 4.1.2.14), encoded by TT_P0030.
- D-Fructose 6-phosphate + D-Glyceraldehyde 3-phosphate <=> D-Erythrose 4-phosphate + D-Xylulose 5-phosphate in the cytoplasm. D-Fructose 6-phosphate:D-glyceraldehyde-3-phosphate glycolaldehyde transferase (EC 2.2.1.1), encoded by TTC1896.
- D-Glyceraldehyde 3-phosphate + D-Sedoheptulose 7-phosphate <=> D-Fructose 6-phosphate + D-Erythrose 4-phosphate in the cytoplasm. sedoheptulose-7-phosphate:D-glyceraldehyde-3-phosphate glyceronetransferase (EC 2.2.1.2), encoded by TTC0701.
- D-Glyceraldehyde 3-phosphate + D-Sedoheptulose 7-phosphate <=> D-Xylulose 5-phosphate + D-Ribose 5-phosphate in the cytoplasm. Sedoheptulose-7-phosphate:D-glyceraldehyde-3-phosphate glycolaldehyde transferase (EC 2.2.1.1), encoded by TTC1896.
- D-Ribose 5-phosphate <=> D-Ribulose 5-phosphate in the cytoplasm. D-ribose-5-phosphate aldose-ketose-isomerase (EC 5.3.1.6), encoded by TTC0932.
- D-Ribulose 5-phosphate <=> D-Xylulose 5-phosphate in the cytoplasm. D-Ribulose-5-phosphate 3-epimerase (EC 5.1.3.1), encoded by TTC1898.
- Adenosine 5'-triphosphate (ATP) + D-Ribose 5-phosphate <=> Hydron + Adenosine 5'-monophosphate (AMP) + 5-Phospho-alpha-D-ribose 1-diphosphate in the cytoplasm. ATP:D-ribose-5-phosphate diphosphotransferase (EC 2.7.6.1), encoded by TTC1184 or TTC1274.
- Water + Nicotinamide adenine dinucleotide (NAD) + D-Glyceraldehyde <=> 2 Hydron + Nicotinamide adenine dinucleotide (NADH) + D-Glycerate in the cytoplasm. glyceraldehyde ferredoxin oxidoreductase (EC 1.2.7.5), encoded by TTC1834.
- Nicotinamide adenine dinucleotide (NAD) + 2-Dehydro-3-deoxy-D-gluconate <=> Hydron + Nicotinamide adenine dinucleotide (NADH) + (4S)-4,6-Dihydroxy-2,5-dioxohexanoate in the cytoplasm. 2-Dehydro-3-deoxy-D-gluconate:NAD+ 5-oxidoreductase (EC 1.1.1.125), encoded by TT_P0037.
- D-Ribose 1-phosphate <=> D-Ribose 5-phosphate in the cytoplasm. D-Ribose 1,5-phosphomutase (EC 5.4.2.2, 5.4.2.7), encoded by TTC1630 or TTC1659.
- Adenosine 5'-triphosphate (ATP) + D-Ribose => Adenosine 5'-diphosphate (ADP) + Hydron + D-Ribose 5-phosphate in the cytoplasm. ATP:D-ribose 5-phosphotransferase (EC 2.7.1.15), encoded by TTC0063.
- 2-Deoxy-D-ribose 1-phosphate <=> 2-Deoxy-D-ribose 5-phosphate in the cytoplasm. 2-deoxy-D-ribose 1-phosphate 1,5-phosphomutase (EC 5.4.2.7), encoded by TTC1659.
- 2-Deoxy-D-ribose 5-phosphate => D-Glyceraldehyde 3-phosphate + Acetaldehyde in the cytoplasm. 2-deoxy-D-ribose-5-phosphate acetaldehyde-lyase (D-glyceraldehyde-3-phosphate-forming) (EC 4.1.2.4), encoded by TTC0823.

Subsystem: Pentose Phosphate Pathway